Kinetic measurements of one enzymatic reaction
Aeropyrum pernix: sn-glycerol-1-phosphate dehydrogenase (EC 1.1.1.261).
  reverse direction; recombinant; pH 7, 65 °C; Km(Glycerone phosphate) 0.00046 ± 0.000127 M, kcat 2.571 ± 0.7215 s^-1, concentration(NADH) 0.00032 M, concentration(Glycerone phosphate) 0 to 0.0021 M
  reverse direction; recombinant; pH 7, 65 °C; concentration(NADH) 0 to 0.00032 M, Km(NADH) 3.2e-05 ± 5e-06 M, kcat 2.399 ± 0.1135 s^-1, concentration(Glycerone phosphate) 0.004 M
  forward direction; recombinant; pH 7, 65 °C; concentration(NAD+) 0.005 M, kcat 0.0885 ± 0.001833 s^-1, concentration(sn-Glycerol 1-phosphate) 0 to 0.01 M, Km(sn-Glycerol 1-phosphate) 0.00892 ± 0.00064 M
  forward direction; recombinant; pH 7, 65 °C; kcat 0.09417 ± 0.0075 s^-1, concentration(NAD+) 0 to 0.005 M, concentration(sn-Glycerol 1-phosphate) 0.05 M, Km(NAD+) 0.00157 ± 0.00044 M
  reverse direction; rate law Ordered Bi Bi; recombinant; pH 7, 65 °C; Kd(NADH) 2e-05 ± 4.3e-05 M, Kd(NAD+) 0.000331 ± 2.8e-05 M, Kd(sn-Glycerol 1-phosphate) 0.0315 ± 0.00807 M, Km(NADH) 3.7e-05 ± 1.4e-05 M, kcat 2.493 ± 0.201 s^-1, Km(Glycerone phosphate) 0.000278 ± 9.9e-05 M
Aeropyrum pernix: sn-glycerol-1-phosphate dehydrogenase (EC 1.1.1.261), egsA (Q9YER2). Source: Active site of Zn(2+)-dependent sn-glycerol-1-phosphate dehydrogenase from Aeropyrum pernix K1 (PMID 15876564).
  reverse direction; rate law Ordered Bi Bi; pH 8, 65 °C; Km(NADH) 4.77e-05 ± 2e-05 M, Km(Glycerone phosphate) 0.000177 ± 1e-05 M, Kd(NADH) 0.00018 ± 0.00017 M, kcat 4.998 ± 0.39 s^-1
  reverse direction
Bacillus subtilis: sn-glycerol-1-phosphate dehydrogenase (EC 1.1.1.261).
  reverse direction; rate law Michaelis-Menten; recombinant; pH 8.2, 45 °C; kcat/Km(NADH) 1.383e+04 ± 833.3 M^-1 s^-1, kcat 0.2217 ± 0.002833 s^-1, concentration(NADH) 0 to 0.0003 M, concentration(Glycerone phosphate) 0.0001 M, concentration(unknown compound) 1e-06 M, Km(NADH) 1.6e-05 ± 9e-07 M
  forward direction; rate law Michaelis-Menten; recombinant; pH 8.2, 45 °C; concentration(sn-Glycerol 1-phosphate) 0 to 0.04 M, Km(sn-Glycerol 1-phosphate) 0.00137 ± 0.00016 M, kcat/Km(sn-Glycerol 1-phosphate) 6 ± 0.7333 M^-1 s^-1, kcat 0.008333 ± 0.0001667 s^-1, concentration(unknown compound) 1e-06 M, concentration(NAD+) 0.004 M
  forward direction; rate law Michaelis-Menten; recombinant; pH 8.2, 45 °C; kcat/Km(NAD+) 130 ± 28.33 M^-1 s^-1, Km(NAD+) 5.93e-05 ± 3e-06 M, concentration(NAD+) 0 to 0.01 M, concentration(sn-Glycerol 1-phosphate) 0.01 M, kcat 0.007667 ± 0.001667 s^-1, concentration(unknown compound) 1e-06 M
Bacillus subtilis: sn-glycerol-1-phosphate dehydrogenase (EC 1.1.1.261), egsA (P94527). Source: Identification and characterization of a bacterial glycerol-1-phosphate dehydrogenase: Ni(2+)-dependent AraM from Bacillus subtilis (PMID 18558723).
  reverse direction; rate law Michaelis-Menten; recombinant; pH 8.2, 45 °C; concentration(NADH) 0.00025 M, kcat 0.1983 ± 0.008333 s^-1, concentration(Glycerone phosphate) 0 to 0.0003 M, concentration(unknown compound) 1e-06 M, kcat/Km(Glycerone phosphate) 2.45e+04 ± 4667 M^-1 s^-1, Km(Glycerone phosphate) 8.1e-06 ± 1.5e-06 M
  reverse direction
Methanothermobacter thermautotrophicus: sn-glycerol-1-phosphate dehydrogenase (EC 1.1.1.261).
  reverse direction; pH 7.4, 65 °C; concentration(Glycerone phosphate) 0.004 M, concentration(NADH) 0 to 0.00032 M, Km(NADH) 0.000129 M, concentration(unknown compound) 1.833e-07 to 6.667e-07 M s^-1, concentration(K+) 0.07 M, Vmax/Km(NADH) 0.07883 l g^-1 s^-1, Vmax 0.01017 mol s^-1 g^-1
Methanothermobacter thermautotrophicus: sn-glycerol-1-phosphate dehydrogenase (EC 1.1.1.261), egsA (P72010). Source: Purification and properties of sn-glycerol-1-phosphate dehydrogenase from Methanobacterium thermoautotrophicum: characterization of the biosynthetic enzyme for the enantiomeric glycerophosphate backbone of ether polar lipids of Archaea (PMID 9348086).
  reverse direction; activated by K+; pH 7.4, 65 °C; concentration(Glycerone phosphate) 0 to 0.0021 M, concentration(NADH) 0.00032 M, concentration(unknown compound) 1.833e-07 to 6.667e-07 M s^-1, concentration(K+) 0.07 M, Vmax 0.01028 mol s^-1 g^-1, Km(Glycerone phosphate) 0.00217 M
  forward direction; activated by K+; pH 7.4, 65 °C; concentration(sn-Glycerol 1-phosphate) 0.049 M, concentration(NAD+) 0 to 0.005 M, Km(NAD+) 0.000127 M, concentration(K+) 0.07 M, Vmax 0.0006633 mol s^-1 g^-1, concentration(unknown compound) 1.833e-07 to 6.667e-07 M s^-1
  forward direction; activated by K+; pH 7.4, 65 °C; concentration(sn-Glycerol 1-phosphate) 0 to 0.0083 M, concentration(NAD+) 0.005 M, Km(sn-Glycerol 1-phosphate) 0.0163 M, concentration(unknown compound) 1.833e-07 to 6.667e-07 M s^-1, concentration(K+) 0.07 M, Vmax 0.0006567 mol s^-1 g^-1

Reaction: NAD+ + sn-Glycerol 1-phosphate <-> Glycerone phosphate + NADH + H+ (SABIO-RK)
Pathways: Biosynthesis of secondary metabolites; Glycerophospholipid metabolism
KEGG Reaction: R05679
MetaNetX Reaction: MNXR99843
Rhea Reaction: 21414